Pathway-analyses based on decreased (green) and increased (red) genes detected in fibrosarcoma cells after 24 h treatment with doxorubicin
Response rate of fibrosarcoma cells to cytotoxic drugs on the expression level correlates to the therapeutic response rate of fibrosarcomas and is mediated by regulation of apoptotic pathways. Marcus Lehnhardt, et al. BMC Cancer. 2005;5:74-74. PMC1183194, Figure 4

Pathway-analyses based on decreased (green) and increased (red) genes detected in fibrosarcoma cells after 24 h treatment with doxorubicin. Results shown for apoptosis. Signaling pathway maps were identified using the software package Pathway Assist. A minimum of 3 interacting genes is the required criteria for creation of a map (Software: Pathway Assist™ Stratagene).

Automatic matches of the figure's words to Homo sapiens gene names (unchecked): TNF, CASP8, CSK, HSPB1, CASP3, STAT3, APAF1, CYC1, STAT1, RAF1, BCL2, BAD
